Spred2 (MGI:MGI:2150019)
GO-CAM causal activity model. Organism: Mus musculus.

Annotated activities:
- Spred2 acts causally upstream of or within negative regulation of MAPK cascade [PMID 12646235]
- Spred2 has protein binding; input Kit [PMID 12646235]
- Spred2 has stem cell factor receptor binding; input Kit [PMID 12646235]
Other statements:
- Spred2 (located in cytoplasmic vesicle) [PMID 15580519]
- Spred2 (located in plasma membrane) [PMID 12646235]